Q0255 (SGD:S000007282)
GO-CAM causal activity model. Organism: Saccharomyces cerevisiae S288C.

Annotated activities:
- Q0255 has no recorded molecular function [GO_REF:0000015]
- Q0255 has no recorded biological process [GO_REF:0000015]
Other statements:
- Q0255 (located in mitochondrion) [PMID 9872396]